neo-lambda-carrabiose (cpd23888) in ModelSEED biochemistry

formula C12H19O20S3, charge -3, mass 582.0; SMILES O=S(=O)([O-])OC[C@H]1O[C@H](O[C@H]2[C@@H](O)[C@@H](CO)O[C@@H](O)[C@@H]2OS(=O)(=O)[O-])[C@H](OS(=O)(=O)[O-])[C@@H](O)[C@H]1O; InChIKey RHDWPJKPWCDPBP-WSWWMNSNSA-K

MetaCyc CPD-13453

Formed in:
- H2O [inside] + ATP [inside] + neo-lambda-carrabiose [outside] => ADP [inside] + Phosphate [inside] + H+ [inside] + neo-lambda-carrabiose [inside] (rxn18542, EC 3.6.3.18)
- H2O + neo-lambda-carrahexaose <=> neo-lambda-carratetraose + neo-lambda-carrabiose (rxn22896, EC 3.2.1.162)